Organism: Yersinia pestis bv. Antiqua (strain Antiqua)

Sub-pathway: GMP from XMP (L-Gln route)
Step 1 of 1: GMP synthase [glutamine-hydrolyzing], gene guaA (YPA_2311), UniProt Q1C5J6, EC 6.3.5.2
  XMP + L-glutamine + ATP + H2O = GMP + L-glutamate + AMP + diphosphate + 2 H(+) [RHEA:11680]
  Function: Catalyzes the synthesis of GMP from XMP.
  Evidence for the pathway: by sequence model

Pathway: GMP biosynthesis (purine metabolism) in Yersinia pestis bv. Antiqua (strain Antiqua).
